iAM_Pv461: Nucleotides
Organism: Plasmodium vivax Sal-1
4 reactions and 6 genes.
The model file names no subsystems; reactions are grouped by the subsystem or pathway that their identifiers have in BiGG, VMH, KEGG or MetaCyc, so a group may be only a fragment of its pathway.

1. Thioredoxin reductase  NADPH (TRDRm), EC 1.8.1.9, 1.6.4.5
   H+ + NADPH + Oxidized thioredoxin => NADP+ + Reduced thioredoxin  (mitochondria)
   Genes: PVX_083155 and (PVX_085490 or PVX_099600)
   KEGG R02016; MetaNetX MNXR104766

2. Adenosine monophosphate deaminase (AMPDA), EC 3.5.4.17, 3.5.4.6
   AMP + H2O + H+ => IMP + Ammonium  (cytosol)
   Genes: PVX_082415
   Rhea 14777, 14779; KEGG R00181; MetaNetX MNXR95824

3. Ap4A hydrolase, asymmetrically (AP4AH1), EC 3.6.1.61, 3.6.1.17
   P1,P4-Bis(5'-adenosyl) tetraphosphate + H2O => AMP + ATP + 2 H+  (cytosol)
   Genes: PVX_080215
   Rhea 32040, 32042; KEGG R00184; MetaNetX MNXR95857

4. Adentylate kinase  GTP (ADK3m), EC 2.7.4.10, 2.7.4.4
   AMP + GTP <=> ADP + GDP  (mitochondria)
   Genes: PVX_089735
   Rhea 29865, 29863; MetaNetX MNXR95452

Genes: PVX_083155, PVX_085490, PVX_099600, PVX_082415, PVX_080215, PVX_089735